sulfur metabolism (ethanesulfonate) (PW000925)

Organism: Escherichia coli K-12 MG1655
Source: ECMDB

Reactions of these enzymes among the pathway's metabolites
1. Adenosine triphosphate + Water + ethanesulfonate => Hydrogen ion + Phosphate + Adenosine diphosphate + ethanesulfonate + ADP; enzyme: Aliphatic sulfonates import ATP-binding protein SsuB (ssuB), Putative aliphatic sulfonates transport permease protein ssuC (ssuC), Putative aliphatic sulfonates-binding protein (ssuA)
2. Adenosine triphosphate + Water + Sulfate => Adenosine diphosphate + Phosphate + Hydrogen ion + Sulfate + ADP; enzyme: Sulfate transport system permease protein cysT (cysU), Sulfate transport system permease protein cysW (cysW), Sulfate-binding protein (sbp), Sulfate/thiosulfate import ATP-binding protein cysA (cysA)
3. Adenosine triphosphate + Hydrogen ion + Sulfate => Adenosine phosphosulfate + Pyrophosphate; enzyme: Sulfate adenylyltransferase subunit 1 (cysN), Sulfate adenylyltransferase subunit 2 (cysD)
4. Adenosine phosphosulfate + Adenosine triphosphate => Phosphoadenosine phosphosulfate + Adenosine diphosphate + Hydrogen Ion; enzyme: Adenylyl-sulfate kinase (cysC)
5. Phosphoadenosine phosphosulfate + Water <=> Phosphate + Adenosine phosphosulfate; enzyme: 3'(2'),5'-bisphosphate nucleotidase cysQ (cysQ)
6. Taurine + Adenosine triphosphate + Water => Taurine + Adenosine diphosphate + Phosphate + Hydrogen ion + ADP; enzyme: Taurine import ATP-binding protein TauB (tauB), Taurine transport system permease protein tauC (tauC), Taurine-binding periplasmic protein (tauA)
7. Taurine + Oxoglutaric acid + Oxygen => Sulfite + Succinic acid + Aminoacetaldehyde + Carbon dioxide; enzyme: Alpha-ketoglutarate-dependent taurine dioxygenase (tauD)
8. 3 NADPH + 5 Hydrogen ion + Sulfite => Hydrogen sulfide + 3 Water + 3 NADP; enzyme: Sulfite reductase [NADPH] flavoprotein alpha-component (cysJ), Sulfite reductase [NADPH] hemoprotein beta-component (cysI)
9. O-Acetylserine + Hydrogen sulfide => Hydrogen Ion + Acetic acid + L-Cysteine; enzyme: Cysteine synthase A (cysK), Cysteine synthase B (cysM)
10. L-Cysteine => Hydrogen Ion + Hydrogen sulfide + 2-Aminoacrylic acid; enzyme: Cystathionine beta-lyase metC (metC), Cysteine synthase A (cysK), Cysteine synthase B (cysM), Protein malY (malY), Tryptophanase (tnaA)
11. Cyanide + Thiosulfate => Thiocyanate + Sulfite + Hydrogen ion; enzyme: 3-mercaptopyruvate sulfurtransferase (sseA), Thiosulfate sulfurtransferase PspE (pspE), Thiosulfate sulfurtransferase glpE (glpE)
12. O-Acetylserine => Hydrogen Ion + Acetic acid + L-Cysteine; enzyme: Cysteine synthase B (cysM)

Proteins
3'(2'),5'-bisphosphate nucleotidase cysQ (cysQ, b4214, P22255); 3-mercaptopyruvate sulfurtransferase (sseA, b2521, P31142); Adenylyl-sulfate kinase (cysC, b2750, P0A6J1); Aliphatic sulfonates import ATP-binding protein SsuB (ssuB, b0933, P0AAI1); Alkanesulfonate monooxygenase (ssuD, b0935, P80645); Alpha-ketoglutarate-dependent taurine dioxygenase (tauD, b0368, P37610); Cystathionine beta-lyase metC (metC, b3008, P06721); Cysteine synthase A (cysK, b2414, P0ABK5); Cysteine synthase B (cysM, b2421, P16703); Phosphoadenosine phosphosulfate reductase (cysH, b2762, P17854); Protein malY (malY, b1622, P23256); Putative aliphatic sulfonates transport permease protein ssuC (ssuC, b0934, P75851); Putative aliphatic sulfonates-binding protein (ssuA, b0936, P75853); Sulfate adenylyltransferase subunit 1 (cysN, b2751, P23845); Sulfate adenylyltransferase subunit 2 (cysD, b2752, P21156); Sulfate transport system permease protein cysT (cysU, b2424, P16701); Sulfate transport system permease protein cysW (cysW, b2423, P0AEB0); Sulfate-binding protein (sbp, b3917, P0AG78); Sulfate/thiosulfate import ATP-binding protein cysA (cysA, b2422, P16676); Sulfite reductase [NADPH] flavoprotein alpha-component (cysJ, b2764, P38038); Sulfite reductase [NADPH] hemoprotein beta-component (cysI, b2763, P17846); Taurine import ATP-binding protein TauB (tauB, b0366, Q47538); Taurine transport system permease protein tauC (tauC, b0367, Q47539); Taurine-binding periplasmic protein (tauA, b0365, Q47537); Thiosulfate sulfurtransferase PspE (pspE, b1308, P23857); Thiosulfate sulfurtransferase glpE (glpE, b3425, P0A6V5); Tryptophanase (tnaA, b3708, P0A853)

Metabolites
ethanesulfonate; 2-Aminoacrylic acid; 2-Iminopropanoate; ADP; Acetic acid; Adenosine 3',5'-diphosphate; Adenosine phosphosulfate; Adenosine triphosphate; Aminoacetaldehyde; Ammonium; Betaine aldehyde; Carbon dioxide; Cyanide; FMNH2; Flavin Mononucleotide; Hydrogen ion; Hydrogen sulfide; L-Cysteine; Magnesium; NADP; NADPH; O-Acetylserine; Oxoglutaric acid; Oxygen; Phosphate; Phosphoadenosine phosphosulfate; Pyridoxal 5'-phosphate; Pyrophosphate; Pyruvic acid; Succinic acid; Sulfate; Sulfite; Taurine; Thiocyanate; Thiosulfate; Water